Reactions and enzymes of one metabolic pathway
1. furcatin + H2O = 4-allylphenol + beta-D-apiofuranosyl-(1-6)-beta-D-glucopyranose
   enzyme: beta-apiosyl-beta-glucosidase (EC 3.2.1.161)
   note: natural substrates
   ids: MetaCyc RXN-13672; BRENDA BS379736
Gene names in square brackets are Swiss-Prot proteins with that EC number.

Pathway: furcatin degradation (MetaCyc pathway; reactions matched in BKMS-react)